Propisochlor: biotransformation pathway (enviPath, EAWAG-SOIL)

The route of aerobic degradation of propisochlor has been examined in an acceptable study on four soils (sandy loam to clay, pH 6.2 - 7.34, 1.02 -1.89 %0C) incubated at 20°C and 40% MWHC. Two different radiolabel positions were investigated (phenyl ring and chloroacetyl) and, although there were differences in the amount of C02 (5.6-17% after 120 days ring labelled, 18-39% after 120 days chloroacetyl labelled) and bound residues (34-41% after 120 days ring labelled, 23-27% after 120 days chloroacetyl labelled) formed with each label, the identified metabolites were the same for both labels. This confirms that no cleavage of the chloroacetanilide structure occurs. Degradation proceeds via oxidation of the chloro group to the metabolite N-(2-ethyl-6-methylphenyl)-2-hydroxy-N-(isopropoxymethyl) acetamide (MS), followed by further oxidation to form [(2-ethyl-6-methylphenyl) (isopropoxymethyl)amino](oxo)acetic acid (M4). Concurrently, propisochlor degrades (via conjugation with glutathione) to ({2-[(2-ethyl-6-methylphenyl) (isopropoxy-methyl)amino]-2-oxoethyl}sulfinyl)acetic acid (M7), N-(2-ethyl-6- methylphenyl)-N-(isopropoxy-methyl)-2-(methylsulfonyl)acetamide (M6) and 2-[(2-ethyl-6-methyl phenyl)(isopropoxymethyl)amino]-2-oxoethane sulfonic acid (M2), which is further degraded to 2-[(2-ethyl-6-methylphenyl)amino]-2-oxoethane sulfonic acid (M1) by cleavage of the isopropoxymethyl side chain.